AIM11 (SGD:S000002960)
Organism: Saccharomyces cerevisiae S288C
Type: Gene Ontology causal activity model

Annotated activities:
- AIM11 has no recorded molecular function [no data found: GO_REF:0000015]
- AIM11 acts in mitochondrial proton-transporting ATP synthase complex assembly [mutant phenotype: PMID 42839116]
- AIM11 acts in mitochondrial respiratory chain complex IV assembly [mutant phenotype: PMID 42839116]
Other statements:
- AIM11 (located in mitochondrion) [high throughput direct assay: PMID 26928762]